Pathway figure: HER2-targeted therapies
Paper: Dose-Reduced Trastuzumab Emtansine: Active and Safe in Acute Hepatic Dysfunction. Adam Sharp, et al. Case Rep Oncol. 2015 Jan-Apr;8(1):113-121. PMC4376930, F1

Caption: HER2-targeted therapies. Human epidermal growth factor (EGF) HER1, HER2, HER3 and HER4 are receptor tyrosine kinases within the plasma membrane (PM) that are involved in signal transduction pathways that modulate cellular processes. They consist of an extracellular ligand binding domain and intracellular tyrosine kinase domain (T) (except for HER3). The ligand (L) binds the receptor extracellular domain, homo-dimerisation and hetro-dimerisation leads to tyrosine kinase domain phosphorylation and activation of downstream signaling pathways. These include the MEK and PI3K/AKT/MTOR pathway that regulate proliferation, survival, metastasis and angiogenesis. HER2 is an orphan receptor and does not need ligand binding for activation. HER2 is also the preferred dimerisation partner for other HER family member proteins. The humanized monoclonal antibody pertuzumab binds HER2 at a region distinct from that of trastuzumab and prevents HER2 dimerisation (A). Similarly, the humanized monoclonal antibody trastuzumab binds HER2, leading to inhibition of downstream signaling in a mechanism that is not fully understood (B). Lapatinib is a reversible small-molecule tyrosine kinase inhibitor that has dual activity against the tyrosine kinase ATP-binding pocket of HER1 and HER2 (C). The antibody-drug conjugate TDM-1 combines trastuzumab linked to the microtubulin-disruptive agent emtansine (DM1). Trastuzumab binds HER2-overexpressing cells and is internalized via endocytosis. Emtansine is released, causing inhibition of microtubule assembly and regulation of cellular processes (D).
